Organism: Chromohalobacter israelensis (strain ATCC BAA-138 / DSM 3043 / CIP 106854 / NCIMB 13768 / 1H11) (Chromohalobacter salexigens)

Sub-pathway: AMP from ADP
Step 1 of 1: Adenylate kinase, gene adk (Csal_0857), UniProt Q1QZ94, EC 2.7.4.3
  AMP + ATP = 2 ADP [RHEA:12973]
  Location: Cytoplasm
  Evidence for the pathway: by sequence model

Sub-pathway: AMP from adenine
Step 1 of 1: Adenine phosphoribosyltransferase, gene apt (Csal_2098), UniProt Q1QVQ9, EC 2.4.2.7
  AMP + diphosphate = 5-phospho-alpha-D-ribose 1-diphosphate + adenine [RHEA:16609]
  Location: Cytoplasm
  Evidence for the pathway: by sequence model

Pathway: AMP biosynthesis via salvage pathway (purine metabolism) in Chromohalobacter israelensis (strain ATCC BAA-138 / DSM 3043 / CIP 106854 / NCIMB 13768 / 1H11) (Chromohalobacter salexigens).
